Relations of Homo sapiens RFLNA in Comparative Toxicogenomics Database, through Pathway Commons
Gene-to-gene relations here were derived automatically, often by joining two papers through a shared chemical. They need not mean that one gene acts on the other.

RFLNA has its expression controlled by NOG [PMID 27188386].
RFLNA is affected by (-)-epigallocatechin 3-gallate [PMID 22079256]; Arsenic [PMID 25304211, 36861143]; S-(1,2-dichlorovinyl)-L-cysteine [PMID 35811015]; belinostat [PMID 27188386]; benzo[a]pyrene [PMID 27901495]; bisphenol A [PMID 31601247]; dorsomorphin [PMID 27188386]; doxorubicin [PMID 29803840]; fonofos [PMID 22847954]; lead(0) [PMID 28903495]; lipopolysaccharide [PMID 35811015]; parathion [PMID 22847954]; phenylmercury acetate [PMID 26272509, 27188386]; potassium chromate [PMID 22079256]; terbufos [PMID 22847954]; urethane [PMID 28818685]; valproic acid [PMID 29154799].